acylsucrose biosynthesis (Solanum pennellii)

Organisms with evidence: Solanum lycopersicum, Solanum pennellii
Source: MetaCyc

Identifier: PWY18C3-15
Pathway class: Acylsugar biosynthesis
Part of: superpathway of acylsucrose biosynthesis (wild tomato)
Linked pathways: 4-(3-methylbutanoyl)sucrose -> acylsucrose biosynthesis (Solanum habrochaites); 2-isobutanoyl-4-(3-methylbutanoyl)sucrose -> 2,3,4-triacylsucroses; 2,4-di(3-methylbutanoyl)sucrose -> 2,3,4-triacylsucroses; sucrose -> sucrose biosynthesis II -> sucrose biosynthesis I (from photosynthesis)
Expected taxonomic range: Solanaceae
Expected taxonomic range: Solanaceae

Reaction steps:
1. sucrose + isovaleryl-CoA => 4-(3-methylbutanoyl)sucrose + coenzyme A (EC 2.3.1.-; RXN18C3-25)
   enzyme: sucrose 4-O-isovaleryltransferase, gene not recorded (protein sucrose 4-O-acyltransferase)
   enzyme: sucrose 4-isovaleroyltransferase [Solanum lycopersicum], encoded by ASAT1
   enzyme: sucrose 4-isovaleroyltransferase [Solanum pennellii], encoded by ASAT1
2. 4-(3-methylbutanoyl)sucrose + isovaleryl-CoA => 2,4-di(3-methylbutanoyl)sucrose + coenzyme A (EC 2.3.1.-; RXN18C3-42)
   enzyme: sucrose 4-isovaleroyl-2-isovaleroyltransferase, encoded by ASAT3-P (A0A0B5JFG0), ASAT3-P (A0A0B5JC22), ASAT3-P (A0A0B5J4M7), ASAT3-P (A0A0B5J4N5)
   enzyme: sucrose 4-isovaleroyl-2-O-isovaleroyltransferase [Solanum pennellii], encoded by ASAT3 (A0A0B5J045)
3. 4-(3-methylbutanoyl)sucrose + isobutanoyl-CoA => 2-isobutanoyl-4-(3-methylbutanoyl)sucrose + coenzyme A (EC 2.3.1.-; RXN18C3-43)
   enzyme: sucrose 4-isovaleroyl-2-O-isobutyryltransferase [Solanum pennellii], encoded by ASAT3 (A0A0B5J045)
   follows step 1

Genes (3): ASAT1, ASAT3-P, ASAT3
